Pathway figure: miR221/222 in Cancer: Their Role in Tumor Progression and Response to Therapy
Paper: miR221/222 in Cancer: Their Role in Tumor Progression and Response to Therapy. M. Garofalo, et al. Curr Mol Med. ;12(1):27-33. PMC3673714, Fig. (2)
Candidate Homo sapiens genes, from OCR of the figure and alias matching: CTNNB1, PTEN, TIMP3

Caption: MiR-221/222 act as oncomiRs by targeting important tumor suppressor genes such as PTEN, TIMP3, p27Kip1, p57, Bim. MiR-221/222 overexpression induces cell proliferation through the activation of cell cycle and the Akt pathway and blocks TRAIL-induced apoptosis. Moreover, miR-221/222 determine fulvestrant resistance through the activation of the β-catenin pathway.
